hydrogen production I (MetaCyc pathway; reactions matched in BKMS-react)

1. 2 H2 + NAD+ + 2 oxidized ferredoxin = 5 H+ + NADH + 2 reduced ferredoxin
   enzyme: hydrogen dehydrogenase (EC 1.12.1.2); hydrogenase (NAD+, ferredoxin) (EC 1.12.1.4)
   note: natural substrates, generic, protein
   ids: MetaCyc RXN-12215; BRENDA BR49585
Gene names in square brackets are Swiss-Prot proteins with that EC number.